RHEA:28106: galactitol-1-phosphate 5-dehydrogenase

Enzyme classification: EC 1.1.1.251, galactitol-1-phosphate 5-dehydrogenase
Equation: galactitol 1-phosphate + NAD(+) = keto-D-tagatose 6-phosphate + NADH + H(+)
Left side:
- galactitol 1-phosphate [galactitol 1-phosphate(2−)]: CHEBI:60083; formula C6H13O9P, charge -2; SMILES O=P([O-])([O-])OC[C@H](O)[C@@H](O)[C@@H](O)[C@H](O)CO
- NAD(+) [NAD(1−)]: CHEBI:57540; formula C21H26N7O14P2, charge -1; SMILES NC(=O)c1ccc[n+]([C@@H]2O[C@H](COP(=O)([O-])OP(=O)([O-])OC[C@H]3O[C@@H](n4cnc5c(N)ncnc54)[C@H](O)[C@@H]3O)[C@@H](O)[C@H]2O)c1
Right side:
- keto-D-tagatose 6-phosphate [keto-D-tagatose 6-phosphate(2−)]: CHEBI:134283; formula C6H11O9P, charge -2; SMILES O=C(CO)[C@@H](O)[C@@H](O)[C@H](O)COP(=O)([O-])[O-]
- NADH [NADH(2−)]: CHEBI:57945; formula C21H27N7O14P2, charge -2; SMILES NC(=O)C1=CN([C@@H]2O[C@H](COP(=O)([O-])OP(=O)([O-])OC[C@H]3O[C@@H](n4cnc5c(N)ncnc54)[C@H](O)[C@@H]3O)[C@@H](O)[C@H]2O)C=CC1
- H(+) [hydron]: CHEBI:15378; formula H, charge 1; SMILES [H+]
Reaction SMILES (left to right): O=P([O-])([O-])OC[C@H](O)[C@@H](O)[C@@H](O)[C@H](O)CO.NC(=O)C1=CC=C[N+]([C@@H]2O[C@H](COP(=O)([O-])OP(=O)([O-])OC[C@H]3O[C@@H](N4C=NC5=C4N=CN=C5N)[C@H](O)[C@@H]3O)[C@@H](O)[C@H]2O)=C1>>O=C(CO)[C@@H](O)[C@@H](O)[C@H](O)COP(=O)([O-])[O-].NC(=O)C1=CN([C@@H]2O[C@H](COP(=O)([O-])OP(=O)([O-])OC[C@H]3O[C@@H](N4C=NC5=C4N=CN=C5N)[C@H](O)[C@@H]3O)[C@@H](O)[C@H]2O)C=CC1.[H+]
Status: approved, chemically balanced.
Cross-references: EcoCyc 1.1.1.251-RXN; MetaCyc 1.1.1.251-RXN; KEGG R05571

Enzymes curated in Swiss-Prot (2 proteins, 2 organisms):
- Escherichia coli (strain K12): gatD, Galactitol 1-phosphate 5-dehydrogenase (P0A9S3; experimental; PMID:13331868)
- Escherichia coli O157:H7: gatD, Galactitol 1-phosphate 5-dehydrogenase (P0A9S4; by similarity)

Literature: PMID:26143925
